digallate acylhydrolase
KEGG reaction R00053
Also called: tannin acylhydrolase

## Equation
Digallate + H2O <=> 2 Gallate

## Compounds
- H2O (C00001, H2O)
- Gallate (C01424, C7H6O5)
- Digallate (C01572, C14H10O9)

## Substrate-product pairs
- Gallate / Digallate (RC00475)
- Gallate / Digallate (RC00476)

## Enzymes
- tannase (EC 3.1.1.20)

## Cross-references
- RHEA: 16368
